Pathway figure: Downward traffic of the FSHR is linked to intracellular signaling pathways
Paper: Trafficking of the Follitropin Receptor. Alfredo Ulloa-Aguirre, et al. Methods Enzymol. ;521:17-45. PMC4503599, F2

Caption: Downward traffic of the FSHR is linked to intracellular signaling pathways. FSH binding to FSHR induces the exchange of GDP from the stimulatory subunit (Gαs) of the G protein heterotrimer. Upon binding of GTP, the G protein heterotrimer dissociates and Gαs activates adenylate cyclase, while the βγ dimer activates phospholipase Cβ. These are the canonical pathways for FSH activation. The receptor iL1 and iL3 are subject to phosphorylation by GRKs and subsequent binding of arrestins. Internalization via arrestins likely follows the same early endosome pathway as that of APPL proteins; the latter interacts constitutively with the iL1 of the FSHR. Mutation of K376A in FSHR prevents association of APPL1 with FSHR and loss of FSH-induced intracellular calcium release and inositol triphosphate (IP3) production, with no effect on internalization. Knockdown of arrestin results in a loss of FSH-stimulated ERK phosphorylation. FSHR is ubiquitinated, likely enabling its sorting into recycling vesicles with bound FSH or fused with lysosomes where unliganded FSH is degraded. Recycled unoccupied receptor in theory can engage FSH for another round of FSH stimulation.
